MNXR158158: Transport of 7, 10, 13-Hexadecatrienoic Acid into Extracellular Space

Reaction: H(+) [side 1] + ADP [side 1] + (Z,Z,Z)-7,10,13-Hexadecatrienoic Acid [side 2] + phosphate [side 1] = ATP [side 1] + (Z,Z,Z)-7,10,13-Hexadecatrienoic Acid [side 1] + H2O [side 1]
Mass and charge balanced. Transport between compartments.

The same reaction in each source database:
- BiGG HEXDTRte (Transport of 7, 10, 13-Hexadecatrienoic Acid into Extracellular Space): ADP C10H12N5O10P2 [cytosol] + H+ [cytosol] + Phosphate [cytosol] + (Z,Z,Z)-7,10,13-Hexadecatrienoic Acid [extracellular] = ATP C10H12N5O13P3 [cytosol] + H2O H2O [cytosol] + (Z,Z,Z)-7,10,13-Hexadecatrienoic Acid [cytosol]
